dTDP-3-oxo-2,6-dideoxy-D-glucose
KEGG compound C18029
Also called: dTDP-(2,6-dideoxy-alpha-D-erythro-hexopyranos-3-ulos-1-yl) ester; dTDP-3-keto-2,6-dideoxyglucose; dTDP-3-dehydro-2,6-dideoxy-alpha-D-glucose

[Properties]
* Formula: C16H24N2O14P2
* Exact mass: 530.0703
* Mol weight: 530.31

[Reactions]
* dTDP-3,4-dioxo-2,6-dideoxy-D-glucose <=> dTDP-3-oxo-2,6-dideoxy-D-glucose (R08927)
* dTDP-3-oxo-2,6-dideoxy-D-glucose <=> dTDP-2,6-dideoxy-D-kanosamine (R08928)

[Pathways]
* Polyketide sugar unit biosynthesis (map00523)
* Metabolic pathways (map01100)
* Biosynthesis of secondary metabolites (map01110)
* Biosynthesis of nucleotide sugars (map01250)

[Modules]
* dTDP-D-angolosamine biosynthesis (M00803)

[Cross-references]
* PubChem: 96024249
* ChEBI: 81458
* J-GLOBAL: J882.662E
